MNXR120575: 1-acylglycerol-3-phosphate O-acyltransferase

Reaction: (9Z)-hexadecenoyl-CoA + 1-(11Z-octadecenoyl)-sn-glycero-3-phosphate = 1-(11Z-octadecenoyl)-2-(9Z-hexadecenoyl)-sn-glycero-3-phosphate + CoA
Mass and charge balanced.
Compounds:
- (9Z)-hexadecenoyl-CoA (MNXM1364251; chebi:61540), C37H60N7O17P3S, charge -4, SMILES CCCCCC/C=C\CCCCCCCC(=O)SCCNC(=O)CCNC(=O)[C@H](O)C(C)(C)COP(=O)([O-])OP(=O)([O-])OC[C@H]1O[C@@H](N2C=NC3=C2N=CN=C3N)[C@H](O)[C@@H]1OP(=O)([O-])[O-]
- 1-(11Z-octadecenoyl)-sn-glycero-3-phosphate (MNXM162884; slm:000020624), C21H39O7P, charge -2, SMILES CCCCCC/C=C\CCCCCCCCCC(=O)OC[C@@H](O)COP(=O)([O-])[O-]
- 1-(11Z-octadecenoyl)-2-(9Z-hexadecenoyl)-sn-glycero-3-phosphate (MNXM164033; slm:000021622), C37H67O8P, charge -2, SMILES CCCCCC/C=C\CCCCCCCCCC(=O)OC[C@H](COP(=O)([O-])[O-])OC(=O)CCCCCCC/C=C\CCCCCC
- CoA (MNXM727276; chebi:57287), C21H32N7O16P3S, charge -4, SMILES CC(C)(COP(=O)([O-])OP(=O)([O-])OC[C@H]1O[C@@H](N2C=NC3=C2N=CN=C3N)[C@H](O)[C@@H]1OP(=O)([O-])[O-])[C@@H](O)C(=O)NCCC(=O)NCCS
EC numbers: 2.3.1.51 (1-acylglycerol-3-phosphate O-acyltransferase)

The same reaction in each source database:
- MetaCyc RXN-17009: palmitoleoyl-CoA + 1-cis-vaccenoyl-sn-glycerol-3-phosphate => 1-cis-vaccenoyl-2-palmitoleoyl-sn-glycerol-3-phosphate + coenzyme A
- ModelSEED rxn42525: 16:1-delta9-CoA + (Z)-11-octadecenoic acylglycerol 3-phosphate = CoA + 1-(11Z-octadecenoyl)-2-(9Z-hexadecenoyl)-sn-glycerol-3-phosphate
